MNXR205191: reaction in the MetaNetX namespace

Reaction: CMP + GT1b = CMP-N-acetyl-beta-neuraminate + GD1b
Not balanced or not checked.
Compounds:
- CMP (MNXM1103302; chebi:60377), C9H12N3O8P, charge -2, SMILES NC1=NC(=O)N([C@@H]2O[C@H](COP(=O)([O-])[O-])[C@@H](O)[C@H]2O)C=C1
- GT1b (MNXM1564006; vmhM:gt1b_hs), C78H127N5O47*, charge -3, SMILES [*]C(=O)N[C@@H](CO[C@@H]1O[C@H](CO)[C@@H](O[C@@H]2O[C@H](CO)[C@H](O[C@@H]3O[C@H](CO)[C@H](O)[C@H](O[C@@H]4O[C@H](CO)[C@H](O)[C@H](O[C@]5(C(=O)[O-])C[C@H](O)[C@@H](NC(C)=O)C([C@H](O)[C@H](O)CO)O5)[C@H]4O)[C@H]3NC(C)=O)[C@H](O[C@]3(C(=O)[O-])C[C@H](O)[C@@H](NC(C)=O)C([C@H](O)[C@@H](CO)O[C@]4(C(=O)[O-])C[C@H](O)[C@@H](NC(C)=O)C([C@H](O)[C@H](O)CO)O4)O3)[C@H]2O)[C@H](O)[C@H]1O)[C@H](O)/C=C/CCCCCCCCCCCCC
- CMP-N-acetyl-beta-neuraminate (MNXM1103953; chebi:57812), C20H29N4O16P, charge -2, SMILES CC(=O)N[C@H]1[C@H]([C@H](O)[C@H](O)CO)O[C@](OP(=O)([O-])OC[C@H]2O[C@@H](N3C=CC(N)=NC3=O)[C@H](O)[C@@H]2O)(C(=O)[O-])C[C@@H]1O
- GD1b (MNXM1563986; vmhM:gd1b_hs), C67H111N4O39*, charge -2, SMILES [*]C(=O)N[C@@H](CO[C@@H]1O[C@H](CO)[C@@H](O[C@@H]2O[C@H](CO)[C@H](O[C@@H]3O[C@H](CO)[C@H](O)[C@H](O[C@@H]4O[C@H](CO)[C@H](O)[C@H](O)[C@H]4O)[C@H]3NC(C)=O)[C@H](O[C@]3(C(=O)[O-])C[C@H](O)[C@@H](NC(C)=O)[C@H]([C@H](O)[C@@H](CO)O[C@]4(C(=O)[O-])C[C@H](O)[C@@H](NC(C)=O)[C@H]([C@H](O)[C@H](O)CO)O4)O3)[C@H]2O)[C@H](O)[C@H]1O)[C@H](O)/C=C/CCCCCCCCCCCCC

The same reaction in each source database:
- VMH HMR_0844: CMP-N-acetyl-beta-neuraminate(2-) + GD1b => h + CMP + GT1b
- VMH ST3GAL23g: GD1b + CMP-N-acetyl-beta-neuraminate(2-) => h + CMP + GT1b
